A KEGG ortholog group

Reactions catalysed:
L-Galactonate + NAD+ <=> D-Tagaturonate + NADH + H+ (R12146)

Pathways:
Ascorbate and aldarate metabolism (map00053)
Metabolic pathways (map01100)

Functional classification:
Enzymes > 1. Oxidoreductases > 1.1  Acting on the CH-OH group of donors > 1.1.1  With NAD+ or NADP+ as acceptor > 1.1.1.414  this ortholog

This ortholog is L-galactonate 5-dehydrogenase.
KEGG ortholog K23007
Symbol: lgoD
EC: 1.1.1.414

Genes in model organisms:
Escherichia coli K-12 MG1655: lgoD

Cross-references:
COG: COG1063

References:
Kuivanen J and Richard P. The yjjN of E. coli codes for an L-galactonate dehydrogenase and can be used for quantification of L-galactonate and L-gulonate. Appl Biochem Biotechnol 173:1829-35 (2014) PMID:24861318
